Target: ATP23
Organism: Homo sapiens
Identifier: Q9Y6H3
Protein name: Mitochondrial inner membrane protease ATP23 homolog

Regulation collected from pathway and interaction resources:
1. Binding partners, no direction known: XRCC6 [HPRD, Lit-BM-17; PMID 10219089]

Intercellular roles and location: intracellular